MNXR185819: cis-keto-C60-meroacyl-[acp] synthetase

Reaction: a cis-keto-C60-meroacyl-[acp] (MNXM10983) + ATP (MNXM3) + H2O (WATER) = a cis-keto-C60-meroacyl-adenylate (MNXM11198) + diphosphate (MNXM11) + ACP (MNXM740696)
Not balanced or not checked.
Compounds:
- a cis-keto-C60-meroacyl-[acp] (MNXM10983; metacycM:cis-21-CP-39-keto-40-Me-C60-ACPs), C74H139N3O10PS*2, charge -1, SMILES [*]N[C@@H](COP(=O)([O-])OCC(C)(C)[C@@H](O)C(=O)NCCC(=O)NCCSC(=O)CCCCCCCCCCCCCCCCCCC[C@@H]1C[C@@H]1CCCCCCCCCCCCCCCCC(=O)C(C)CCCCCCCCCCCCCCCCCC)C([*])=O
- ATP (MNXM3; chebi:30616), C10H12N5O13P3, charge -4, SMILES NC1=NC=NC2=C1N=CN2[C@@H]1O[C@H](COP(=O)([O-])OP(=O)([O-])OP(=O)([O-])[O-])[C@@H](O)[C@H]1O
- H2O (WATER; mnx:WATER), H2O, charge 0, SMILES [H]O[H]
- a cis-keto-C60-meroacyl-adenylate (MNXM11198; metacycM:CPD1G-360), C70H127N5O9P, charge -1, SMILES CCCCCCCCCCCCCCCCCCC(C)C(=O)CCCCCCCCCCCCCCCCC1CC1CCCCCCCCCCCCCCCCCCCC(=O)OP(=O)([O-])OC[C@H]1O[C@@H](N2C=NC3=C(N)N=CN=C32)[C@H](O)[C@@H]1O
- diphosphate (MNXM11; chebi:33019), HO7P2, charge -3, SMILES [H]OP(=O)([O-])OP(=O)([O-])[O-]
- ACP (MNXM740696; seedM:cpd11493)

The same reaction in each source database:
- ModelSEED rxn44603 (cis-keto-C60-meroacyl-[acp] synthetase): H2O + ATP + a cis-keto-C60-meroacyl-[acp] = PPi + ACP + CPD1G-360
